Compound: Adenosyl cobyrinate a,c diamide
KEGG compound C06506
Also called: Adenosyl cobyrinate diamide; Adenosylcob(III)yrinic acid a,c-diamide; Adenosylcobyrinic acid a,c-diamide

Properties:
Formula: C55H73CoN11O15
Exact mass: 1186.4620
Mol weight: 1187.16

Reactions:
Cob(I)yrinate a,c diamide + ATP <=> Adenosyl cobyrinate a,c diamide + Triphosphate (R05220, EC 2.5.1.17)
Adenosyl cobyrinate a,c diamide + 4 L-Glutamine + 4 ATP + 4 H2O <=> Adenosyl cobyrinate hexaamide + 4 L-Glutamate + 4 Orthophosphate + 4 ADP (R05225, EC 6.3.5.10)
2 ATP + 2 Cob(II)yrinate a,c diamide + [Reduced NADPH---hemoprotein reductase] <=> 2 Triphosphate + 2 Adenosyl cobyrinate a,c diamide + [Oxidized NADPH---hemoprotein reductase] (R12184, EC 2.5.1.17)

Pathways:
Porphyrin metabolism (map00860)
Metabolic pathways (map01100)
Biosynthesis of cofactors (map01240)

Modules:
Cobalamin biosynthesis, cobyrinate a,c-diamide => cobalamin (M00122)

Cross-references:
PubChem: 8737
ChEBI: 2482
